Polr1a (MGI:MGI:1096397)
GO-CAM causal activity model. Organism: Mus musculus.

Annotated activities:
- Polr1a has protein binding; input Polr1b [physical interaction: PMID 9236775]
- Polr1a has protein binding; input Polr1d [physical interaction: PMID 15226435]
- Polr1a has protein binding; input Polr1g [physical interaction: PMID 15226435]
Other statements:
- Polr1a (located in nucleus) [direct assay: PMID 9236775]
- Polr1a (part of RNA polymerase I complex) [direct assay: PMID 15226435]